iKS1317 (BioModels BIOMD0000001087): Toluene degradation
Organism: an unnamed organism
1 reaction.
The model assigns no subsystems; reactions are grouped by the KEGG pathway of their KEGG reaction, so a group may be only a fragment of its pathway.

- H+ + NADH + O2 + toluene → NAD+ + toluene-cis-1,2-dihydrodiol in the cytoplasm. Toluene dioxygenase (EC 1.14.12.11), no gene assigned.